Caption: . Proposed esterification pathway.
Paper: Total Synthesis of Amphidinolide E and Amphidinolide E Stereoisomers. Porino Va, et al. Tetrahedron. ;63(26):5768-5796. PMC2031846, S20
Pathway figure: Total Synthesis of Amphidinolide E and Amphidinolide E Stereoisomers
